Reaction: FAD(3-) (CHEBI:57692) + isovaleryl-CoA(4-) (CHEBI:57345) + hydron (CHEBI:15378) => 3-methylbut-2-enoyl-CoA(4-) (CHEBI:57344) + FADH2(2-) (CHEBI:58307)

Catalytic residues:
- Arg416 (Arg387 in PDB 1ivh chain A, CATH 1.20.140.10): electrostatic stabiliser
- Glu283 (Glu254 in PDB 1ivh chain A, CATH 1.20.140.10): hydrogen bond acceptor, hydrogen bond donor, proton acceptor, proton donor, steric role
- Ser165 (Ser136 in PDB 1ivh chain A, CATH 2.40.110.10), main-N: electrostatic stabiliser, hydrogen bond donor
- Met164 (Met135 in PDB 1ivh chain A, CATH 2.40.110.10), main-N: electrostatic stabiliser, hydrogen bond donor

Mechanism proposal 1 (rating 3 of 3): The dehydrogenation reaction is initiated as Glu254 acts as a catalytic base abstracting the R -hydrogen of substrate in the form of a proton, with a concomitant transfer of the alpha -hydrogen from substrate as a hydride to the N(5) position of the isoalloxazine ring of the FAD, forming a trans double bond between the C(alpha) and C(beta) of the fatty acyl-CoA substrate. Ultimately, reducing equivalents are passed to the mitochondrial respiratory chain first via electron transfer flavoprotein (ETF) the physiological electron acceptor for all the acyl-CoA dehydrogenases, and second by ETF- ubiquinone oxidoreductase, a membrane-bound Fe-S flavoprotein. Note residues Ser136 and Met135 may serve to stabilise the oxyanion hole created in reduced FAD, however their role has not been specifically proven by experimental evidence.
Step 1. Glu254 deprotonates C2 of the 3-methylbutanoyl-CoA which initiates the elimination of a hydride ion from the C3, forming 3-methylbut-2-enoyl-CoA and reduced FAD.
Step 2. The first single electron transfer from FAD to ETF
Step 3. The second single electron transfer from FAD to ETF, which is facilitated by the abstraction of a proton from the FAD by an unidentified base (shown here as a hydroxide ion).
Step 4. Water deprotonates Glu254 in an inferred return step.
Chemical components: intermediate terminated, overall reactant used, native state of cofactor regenerated, overall product formed, native state of enzyme regenerated, hydride transfer, inferred reaction step, aromatic bimolecular nucleophilic addition, electron transfer, radical formation, cofactor used, bimolecular elimination, intermediate formation, proton transfer, radical termination
References: (PMID:7601336); (PMID:9214289); (PMID:11592819); (PMID:22004070); (PMID:9665741); (PMID:22350545); (PMID:23587913); (PMID:17027310); (PMID:17576084); (PMID:9201918); (PMID:25220015); (PMID:15574432); (PMID:15337167); (PMID:16376132); (PMID:25450250); (PMID:14728676)

The enzyme is isovaleryl-CoA dehydrogenase (EC 1.3.8.4), M-CSA entry 68. Reference protein: IVD (P26440) of Homo sapiens (Human).
Isovaryl-CoA dehydrogenase (IVD) belongs to an important flavoprotein family of acyl CoA dehydrogenases that catalyse the alpha,beta-dehydrogenation of their various thioester substrates. IVD is most reactive for a small, branched-chain substrate, catalysing the conversion of isovaleryl-CoA (3-methylbutyryl-CoA) into 3-methylcrotonyl-CoA as the third step of leucine catabolism. This enzyme is a tetrameric flavoprotein which contains one molecule of flavin adenine dinucleotide (FAD) per monomer. Deficiency of IVD results in isovaleric acidemia (IVA), a life-threatening disorder in which leucine catabolism is blocked and organic acids accumulate in the body.
